Scheme of the proposed LIF signaling pathway in trophoblasts
Intranuclear Crosstalk between Extracellular Regulated Kinase1/2 and Signal Transducer and Activator of Transcription 3 Regulates JEG-3 Choriocarcinoma Cell Invasion and Proliferation. Diana M. Morales-Prieto, et al. ScientificWorldJournal. 2013;2013:259845. PMC3833059, F7

Scheme of the proposed LIF signaling pathway in trophoblasts. Red lines demonstrate the major findings of this paper: LIF triggers activation of JAK/STAT and MAPK pathways independently. ERK1/2 does not induce STAT3 (ser727) phosphorylation but antagonizes STAT3 DNA-binding capacity in the nucleus. JAK/STAT and MAPK activation result in different cell-responses: increase of invasiveness and proliferation, respectively.

Text mining of the figure suggests these Homo sapiens genes: LIF, SOCS3, GRB2, STAT3, MTOR, TF, LIFR
